Relations of Homo sapiens TAS2R3 in Comparative Toxicogenomics Database, through Pathway Commons
Pathway Commons computed the links between genes from records about chemicals. Many just mean that two genes share a chemical or a treatment in the cited papers.

TAS2R3 is affected by CGP 52608 [PMID 28238834]; Lactic Acid [PMID 30851411]; benzo[a]pyrene [PMID 27901495]; crocidolite asbestos [PMID 17331233].
TAS2R3 is in a complex with RORA.